Caption: Pentose phosphate pathway from the KEGG database. Part of the pathway map shown as (a) SBGN representation after translation without layout adjustment, and (b) SBGN representation after translation with constraint layout applied (see also Figures , and for a complete version of the map).
Paper: Conversion of KEGG metabolic pathways to SBGN maps including automatic layout. Tobias Czauderna, et al. BMC Bioinformatics. 2013;14:250-250. PMC3765910, Figure 1
Pathway figure: Pentose phosphate pathway from the KEGG database
